Organism: Thermotoga sp. (strain RQ2)

Member: Flavin-dependent thymidylate synthase, gene thyX (TRQ2_0486), UniProt B1L944, EC 2.1.1.148
  dUMP + (6R)-5,10-methylene-5,6,7,8-tetrahydrofolate + NADPH + H(+) = dTMP + (6S)-5,6,7,8-tetrahydrofolate + NADP(+) [RHEA:29043]
  Cofactors: FAD
  Function: Catalyzes the reductive methylation of 2'-deoxyuridine-5'-monophosphate (dUMP) to 2'-deoxythymidine-5'-monophosphate (dTMP) while utilizing 5,10-methylenetetrahydrofolate (mTHF) as the methyl donor, and NADPH and FADH(2) as the reductant.
  Evidence for the pathway: by sequence model

Pathway: dTTP biosynthesis (pyrimidine metabolism) in Thermotoga sp. (strain RQ2).
